The Citrate-Mg2+:H+ (CitM) Citrate-Ca2+:H+ (CitH) Symporter (CitMHS) Family (TC 2.A.11)

Transporter Classification Database family. Class 2: Electrochemical Potential-driven Transporters; subclass 2.A: Porters (uniporters, symporters, antiporters). Superfamily: IT Superfamily. 9 transport systems.

2.A.11.1.1  [Citrate or D-isocitrate]•M2+ (Mg2+ preferring):H+ symporter, CitM (transports Mg2+, Mn2+, Ni2+, Co2+ & Zn2+).
  Example: CitM of Bacillus subtilis [Bacteria]
  Substrates: barium(2+), calcium(2+), magnesium(2+), cobalt(2+), manganese(2+), nickel(2+), zinc(2+), hydron, citrate salt, isocitric acid
  Protein: citM (P55069) - Mg(2+)/citrate complex secondary transporter - Bacillus subtilis (strain 168) - 13 TMS - Cell membrane / Multi-pass membrane protein
  PMIDs: 8892821, 9272861, 9384377, 11029430, 10972810, 11053381, 11891560
  Pfam: PF03600

2.A.11.1.2  [Citrate]•M2+ (Ca2+ preferring):H+ symporter, CitH (transports Ca2+, Ba2+ & Sr2+).
  Example: CitH of Bacillus subtilis [Bacteria]
  Substrates: barium(2+), strontium(2+), calcium(2+), hydron, citrate salt
  Protein: citN (P42308) - Citrate transporter - Bacillus subtilis (strain 168) - 11 TMS - Cell membrane / Multi-pass membrane protein
  PMIDs: 8969509, 9384377, 19383706, 7704256, 8892821
  Pfam: PF03600

2.A.11.1.3  Citrate•Me2+ (Fe2+/Mn2+ preferring):H+ symporter, CitMBacteriaCitM of Streptococcus mutans (AAN58714)
  Substrates: magnesium(2+), iron(2+), manganese(2+), hydron, citrate salt
  Protein: I6L88_RS04290 (Q8DUC7) - Putative Mg2+/citrate transporter - Streptococcus mutans - 12 TMS - Cell inner membrane / Multi-pass membrane protein
  PMIDs: 12397186
  Pfam: PF03600

2.A.11.1.4  Citrate-M2+ (Fe3+ preferring): H+ symporter, Cit (transports Fe3+, Ca2+, Pb2+, Ba2+ and Mn2+, but not Mg2+, Ni2+ or Co2+) (Lensbouer et al., 2008).
  Example: Cit of Streptomyces coelicolor (Q9S242) [Bacteria]
  Substrates: barium(2+), lead(2+), calcium(2+), manganese(2+), iron(3+), hydron, citrate salt
  Protein: Q9S242 - Putative integral membrane transport protein - Streptomyces coelicolor - 9 TMS - Cell membrane / Multi-pass membrane protein
  PMIDs: 12000953
  Pfam: PF03600

2.A.11.1.5  Uncharacterized transporter YraO Bacteria Firmicutes YraO of Bacillus subtilis
  Protein: yraO (O05407) - Uncharacterized transporter YraO - Bacillus subtilis (strain 168) - 12 TMS - Cell membrane / Multi-pass membrane protein
  PMIDs: 9308178, 9384377, 9141695
  Pfam: PF03600

2.A.11.1.6  Citrate-inducible divalent cation:citrate uptake transporter, CitH. Can use Ca2+ or Sr2+ but not Mg2+ as the cotransported cation; The CitAB two component sensor kinase/response regulator system mediates induction by citrate (Brocker et al. 2009).
  Example: Bacteria Actinobacteria CitH of Corynebacterium glutamicum
  Substrates: strontium(2+), calcium(2+), citrate salt
  Protein: A4QA05 - Uncharacterized protein - Corynebacterium glutamicum (strain R) - 13 TMS

2.A.11.2.1  Putative transporter Bacteria Firmicutes Putative transporter of Leuconostoc mesenteroides (Q03YV5)
  Protein: Q03YV5 - H+/gluconate symporter related permease - Leuconostoc mesenteroides subsp. mesenteroides (strain ATCC 8293 / NCDO 523) - 14 TMS

2.A.11.2.2  Uncharacterized protein of 429 aas
  Example: Bacteria Spirochaetes UP of Treponema lecithinolyticum
  Protein: U2LY02 - Citrate transporter - Treponema lecithinolyticum ATCC 700332 - 14 TMS

2.A.11.2.3  Uncharacterized protein of 447 aas
  Example: Bacteria Actinobacteria UP of Nocardiopsis dassonvillei (Actinomadura dassonvillei)
  Protein: D7AXM6 - Citrate transporter - Nocardiopsis dassonvillei (strain ATCC 23218 / DSM 43111 / IMRU 509 / JCM 7437 / NCTC 10488) - 14 TMS